asb11 (ZFIN:ZDB-GENE-070112-532)
Organism: Danio rerio
Type: Gene Ontology causal activity model

Annotated activities:
- asb11 acts causally upstream of or within positive regulation of transcription of Notch receptor target [mutant phenotype: PMID 21124961]
- asb11 has no recorded molecular function [no data found: GO_REF:0000015]
- asb11 acts causally upstream of or within positive regulation of Notch signaling pathway [direct assay: PMID 21124961]